Ortholog: cytidine diphosphoramidate kinase
KEGG ortholog K23148
EC: 2.7.1.224

[Reactions catalysed]
  ATP + Cytidine 5'-diphosphoramidate <=> ADP + Cytidine 3'-phospho-5'-diphosphoramidate (R12246)

[Functional classification]
  KEGG Orthology (KO) > Not Included in Pathway or Brite > Unclassified: metabolism > Enzymes with EC numbers
  Enzymes > 2. Transferases > 2.7  Transferring phosphorus-containing groups > 2.7.1  Phosphotransferases with an alcohol group as acceptor > 2.7.1.224  cytidine diphosphoramidate kinase

[Cross-references]
  COG: COG0529

[References]
  Taylor ZW and Raushel FM. Cytidine Diphosphoramidate Kinase: An Enzyme Required for the Biosynthesis of the O-Methyl Phosphoramidate Modification in the Capsular Polysaccharides of Campylobacter jejuni. Biochemistry 57:2238-2244 (2018) doi:10.1021/acs.biochem.8b00279
